Ankrah2021 - Genome scale metabolic model of Drosophila gut microbe Lactobacillus plantarum (BioModels MODEL2002040006): Biosynthesis of siderophore group nonribosomal peptides
Organism: Lactiplantibacillus plantarum
1 reaction and 1 gene.

1. Isochorismatase, EC 3.3.2.1
   H2O + Isochorismate -> 2,3-Dihydro-2,3-dihydroxybenzoate + Pyruvate  (cytoplasm)
   Genes: LpDm1_2853